anandamide biosynthesis II

Organisms with evidence: Homo sapiens
Source: MetaCyc
The source copy stores no step order; order and directions below are inferred from shared metabolites.

Steps:
1. arachidonoyl-CoA + sn-glycerol 3-phosphate => 1-arachidinoyl-sn-glycerol 3-phosphate + coenzyme A (EC 2.3.1.15; RXN-20513)
   enzyme: glycerol 3-phosphate acyltransferase, gene not recorded
2. an acyl-CoA + 1-arachidinoyl-sn-glycerol 3-phosphate => a 1-arachidonoyl-2-acyl-sn-glycerol 3-phosphate + coenzyme A (EC 2.3.1.51; RXN-20512)
   enzyme: 1-acyl-sn-glycerol-3-phosphate acyltransferase delta, gene not recorded
3. a 1-arachidonoyl-2-acyl-sn-glycerol 3-phosphate + H2O => a 1-arachidonoyl-2-acyl-sn-glycerol + phosphate (EC 3.1.3.4; RXN-20514)
   enzyme: phosphatidate phosphatase (phospholipid phosphatase 4), gene not recorded
4. a 1-arachidonoyl-2-acyl-sn-glycerol + CDP-choline => a 1-arachidonoyl-2-acyl-sn-glycero-3-phosphocholine + CMP + H+ (EC 2.7.8.2; RXN-20511)
   enzyme: 1,2-diacyl-sn-glycerol cholinephosphotransferase (choline/ethanolaminephosphotransferase 1), gene not recorded
5. a 1-arachidonoyl-2-acyl-sn-glycero-3-phosphocholine + a plasmenylethanolamine => an N-(arachidonoyl)ethanolamine plasmalogen + a 2-acyl-sn-glycero-3-phosphocholine + H+ (EC 2.3.1.M82; RXN-20563)
   enzyme: phosphatidylcholine:plasmenylethanolamine N-arachidonoyltransferase [Homo sapiens], encoded by PLA/AT4 (Q9UL19), PLA/AT1 (Q9HDD0); located in membrane
   enzyme: phosphatidylcholine:plasmenylethanolamine N-arachidonoyltransferase [Homo sapiens], encoded by PLA/AT2 (Q9NWW9); located in membrane, cytoplasm
   enzyme: phosphatidylcholine:plasmenylethanolamine N-arachidonoyltransferase [Homo sapiens], encoded by PLA/AT3 (P53816); located in cytoplasm, endoplasmic reticulum, peroxisomal membrane, peroxisome
   enzyme: phosphatidylcholine:plasmenylethanolamine N-arachidonoyltransferase [Homo sapiens], encoded by PLA/AT5 (Q96KN8)
6. an N-(arachidonoyl)ethanolamine plasmalogen + H2O => a 2-lyso-(N-arachidonoyl)ethanolamine plasmalogen + a fatty acid + H+ (EC 3.1.1.4; RXN-20552)
   enzyme: phospholipase A2, gene not recorded
7. a 2-lyso-(N-arachidonoyl)ethanolamine plasmalogen + H2O => a 1-O-(alk-1-enyl)-sn-3-phosphoglycerol + anandamide + H+ (EC 3.1.4.39; RXN-20551)
   enzyme: 2-lyso-(N-acyl)ethanolamine plasmalogen phosphodiesterase (2-lysophospholipase D), gene not recorded
8. an N-(arachidonoyl)ethanolamine plasmalogen + H2O => a 2-acyl-1-Z-alk-1-enyl-sn-glycerol 3-phosphoate + anandamide + H+ (EC 3.1.4.54; RXN-20553)
   enzyme: N-(acyl)ethanolamine plasmalogen -hydrolysing phospholipase D (N-acetylphosphatidylethanolamine-hydrolysing phospholipase D), gene not recorded
   follows step 5

Genes (5): PLA/AT4, PLA/AT2, PLA/AT1, PLA/AT3, PLA/AT5

Identifier: PWY-8053
Pathway class: Anandamide Biosynthesis
Expected taxonomic range: Metazoa
